OR8B3: pathway-derived functional interactions
Reactome functional interaction network. Organism: Homo sapiens.

- OR8B3 is functionally linked, without direction, to [same complex, shared input] GNAL, GNB1, GNG13.